Data on one enzyme class from the literature (BRENDA)
Reaction: (R)-2-haloacid + H2O = (S)-2-hydroxyacid + halide

Leigh, J.A.; Skinner, A.J.; Cooper, R.A. Partial purification, stereospecificity and stoichiometry of three dehalogenases from a Rhizobium species (1988), FEMS Microbiol. Lett., 49, 353-356.
Organisms: Rhizobium sp.
Natural substrates and products: (R)-2-haloacid + H2O -> (S)-2-hydroxyacid + halide
Substrates and products: monochloroacetate + H2O -> glycolate + HCl

Soda, K.; Kurihara, T.; Liu, J.Q.; Nardi-Dei, V.; Park, C.; Miyagi, M.; Tsunasawa, S.; Esaki, N. Bacterial 2-haloacid dehalogenases: Structures and catalytic properties (1996), Pure Appl. Chem., 68, 2097-2103.
Organisms: Pseudomonas putida, Pseudomonas putida AJ1/23, Rhizobium sp., Pseudomonas putida PP3
Natural substrates and products: (R)-2-haloacid + H2O -> (S)-2-hydroxyacid + halide [Pseudomonas putida, Rhizobium sp., Pseudomonas putida PP3, Pseudomonas putida AJ1/23]
Subunits: tetramer (4 * 33601) [Pseudomonas putida]
Molecular weight: 33601 Da (4 * 33601) [Pseudomonas putida]; 135000 Da [Pseudomonas putida]
pH optimum: 9.5 [Pseudomonas putida]

Cairns, S.S.; Cornish, A.; Cooper, R.A. Cloning, sequencing and expression in Escherichia coli of two Rhizobium sp. genes encoding haloalkonoate dehalogenases of opposite stereospecificity (1996), Eur. J. Biochem., 235, 744-749.
Organisms: Rhizobium sp.
Substrates and products: (R)-2-haloacid + H2O -> (S)-2-hydroxyacid + halide; monochloroacetate + H2O -> glycolate + HCl
Subunits: dimer (2 * 29000, SDS-PAGE, 2 * 29383, calculated from amino acid sequence)
Molecular weight: 29000 Da (2 * 29000, SDS-PAGE, 2 * 29383, calculated from amino acid sequence); 29383 Da (2 * 29000, SDS-PAGE, 2 * 29383, calculated from amino acid sequence); 60000 Da (gel filtration)
Cloning: expression in Escherichia coli

Smith, J.M.; Harrison, K.; Colby, J. Purification and characterization of D-2-haloacid dehalogenase from Pseudomonas putida strain AJ1/23 (1990), J. Gen. Microbiol., 136, 881-886.
Organisms: Pseudomonas putida, Pseudomonas putida AJ1/23
Natural substrates and products: (R)-2-haloacid + H2O -> (S)-2-hydroxyacid + halide [Pseudomonas putida, Pseudomonas putida AJ1/23]
Substrates and products: DL-2-bromopropionate + H2O -> lactate + HBr [Pseudomonas putida, Pseudomonas putida AJ1/23]; DL-2-chloropropionate + H2O -> lactate + HCl [Pseudomonas putida, Pseudomonas putida AJ1/23]; monobromoacetate + H2O -> glycolate + HBr [Pseudomonas putida, Pseudomonas putida AJ1/23]; monochloroacetate + H2O -> glycolate + HCl [Pseudomonas putida, Pseudomonas putida AJ1/23]
Inhibitors (-): Cu2+ [Pseudomonas putida]; thiol reagents (not) [Pseudomonas putida]
KM: 1.99 mM for DL-2-bromopropionate (pH 7.5, D-2-haloacid dehalogenase subtype) [Pseudomonas putida]; 27.5 mM for Monochloroacetate (pH 7.5, D-2-haloacid dehalogenase subtype) [Pseudomonas putida]
Subunits: tetramer [Pseudomonas putida]
Molecular weight: 135000 Da [Pseudomonas putida]
pH optimum: 9.5 [Pseudomonas putida]
pH range: 8-10 [Pseudomonas putida]
Temperature optimum: 50 °C [Pseudomonas putida]
pI: 5 (chromatofocusing) [Pseudomonas putida]
Thermal stability: 40 °C (strain AJ1/23, D-2-haloacid dehalogenase subtype, activity loss above 40°C, rapid protein denaturation and precipitation at 56°C) [Pseudomonas putida]; 50 °C (12 min, about 90% loss of activity) [Pseudomonas putida]

Higgins, T.P.; Hope, S.J.; Effendi, A.J.; Dawson, S.; Dancer, B.N. Biochemical and molecular characterisation of the 2,3-dichloro-1-propanol dehalogenase and stereospecific haloalkanoic dehalogenases from a versatile Agrobacterium sp (2005), Biodegradation, 16, 485-492.
Organisms: Agrobacterium sp.
Substrates and products: D-2-chloropropionate + H2O -> ?
KM: 1.9 mM for D-2-chloropropionate
Subunits: dimer (2 * 29000, SDS-PAGE)
Molecular weight: 29000 Da (2 * 29000, SDS-PAGE); 53000 Da (gel filtration)

Huang, J.; Xin, Y.; Cao, X.; Zhang, W. Phylogenetic diversity and characterization of 2-haloacid degrading bacteria from the marine sponge Hymeniacidon perlevis (2011), World J. Microbiol. Biotechnol., 27, 1787-1794.
Organisms: Hymeniacidon perlevis
Natural substrates and products: (R)-2-chloropropionic acid + H2O -> (S)-2-hydroxypropionic acid + chloride
Substrates and products: (R)-2-chloropropionic acid + H2O -> (S)-2-hydroxypropionic acid + chloride (enantioselective)
Specific activity: 0.12 µmol/min/mg (substrate (R)-2-chloropropionic acid, pH 7.3, 30°C)
Source tissue: the growth of DEH 138 strain culture is not affected by salinity of 0-15%. Growth on 1,2-dichloroethane, 3-chloro-1,2-propanediol, 2,2-dichloropropionic acid, and 2,4,6-trichlorophenol medium
pH optimum: 7.3 (assay at)
Temperature optimum: 30 °C (assay at)
Cloning: phylogenetic analysis

Sudi, I.Y.; Shamsir, M.S.; Jamaluddin, H.; Wahab, R.A.; Huyop, F. Interactions of non-natural halogenated substrates with D-specific dehalogenase (DehD) mutants using in silico studies (2014), Biotechnol. Biotechnol. Equip., 28, 949-957.
Organisms: Rhizobium sp.
Reaction and mechanism: (R)-2-haloacid + H2O = (S)-2-hydroxyacid + halide (the reaction mechanism of dehalogenation is catalysed by hydrolytic SN2-substitution reaction)
Natural substrates and products: DL-2,3-dichloropropionate + H2O -> ?; monobromoacetate + H2O -> 2-hydroxyacetate + bromide; monochloroacetate + H2O -> 2-hydroxyacetate + chloride; the D-2-haloacid dehalogenase of D-specific dehalogenase (DehD) from Rhizobium sp. RC1 catalyses the hydrolytic dehalogenation of D-haloalkanoic acids, inverting the substrate-product configuration and thereby forming the corresponding L-hydroxyalkanoic acids. Molecular docking of substrates into the active site of the DehD mutants R134A and Y135A, which produce altered catalytic functions. The mutants interact strongly with substrates that wild-type DehD does not interact with or degrade. The interaction is particularly enhanced with 3-chloropropionate, in addition to monobromoacetate, monochloroacetate and D,L-2,3-dichloropropionate. The mutants exhibit a strong interaction with 3-chloropropionate at Arg134
Substrates and products: 2,2-dichloropropionate + H2O -> ?; 3-chloropropionate + H2O -> 3-hydroxypropionate + chloride; dibromoacetate + H2O -> ?; dichloroacetate + H2O -> ?; L-2-bromopropionate + H2O -> ?; L-2-chloropropionate + H2O -> ?; tribromoacetate + H2O -> ?; trichloroacetate + H2O -> ?
Variants: R134A (site-directed mutagenesis, the DehD mutant variant demonstrates increased propensity for binding haloalkanoic acid and is non-stereospecific towards halogenated substrates); Y135A (site-directed mutagenesis, the DehD mutant variant demonstrates increased propensity for binding haloalkanoic acid and is non-stereospecific towards halogenated substrates)
Subunits: three-dimensional structure of DehD wild-type and Y135A mutant
Cloning: gene dehD, sequence comparisons, recombinant expression of wild-type and mutant enzymes in Escherichia coli
Purification: recombinant wild-type and mutant enzymes from Escherichia coli

Sudi, I.Y.; Wong, E.L.; Joyce-Tan, K.H.; Shamsir, M.S.; Jamaluddin, H.; Huyop, F. Structure prediction, molecular dynamics simulation and docking studies of D-specific dehalogenase from Rhizobium sp. RC1 (2012), Int. J. Mol. Sci., 13, 15724-15754.
Organisms: Rhizobium sp.
Reaction and mechanism: (R)-2-haloacid + H2O = (S)-2-hydroxyacid + halide (proposed reaction mechanism, conserved residue Arg134 plays a key role in the dehalogenation process. Residues Arg107, Arg134 and Tyr135 interact with the substrates and are the catalytic residues of DehD that are involved in the dehalogenation of D-2-chloropropionate and D-2-bromopropionate, while Glu20 activates the water molecule that attacks the carbon halogen bond on the alpha-carbon, thereby releasing chloride ion)
Natural substrates and products: (R)-2-haloacid + H2O -> (S)-2-hydroxyacid + halide
Substrates and products: 2,2-dichloropropionate + H2O -> ?; 3-chloropropionate + H2O -> 3-hydroxypropionate + chloride; D-2-bromopropionate + H2O -> L-2-hydroxypropionate + bromide; D-2-chloropropionate + H2O -> L-2-hydroxypropionate + chloride; DL-2,3-dichloropropionate + H2O -> ?; monobromoacetate + H2O -> hydroxyacetate + bromide; monochloroacetate + H2O -> hydroxyacetate + chloride; molecular docking of D-2-chloropropionate, D-2-bromopropionate, monochloroacetate, monobromoacetate, 2,2-dichloropropionate, DL-2,3-dichloropropionate, and 3-chloropropionate into the DehD active site, residues Arg107, Arg134 and Tyr135 interact with D-2-chloropropionate, and Glu20 activates the water molecule for hydrolytic dehalogenation
KM: kinetic studies
Function: three-dimensional enzyme structure modeling and analysis, molecular dynamics simulations, comparison with Pseudomonas putida enzyme structures from strain AJ1 and PP3, overview. Residues Arg107, Arg134 and Tyr135 interact with D-2-chloropropionate, and Glu20 activated the water molecule for hydrolytic dehalogenation
Subunits: three-dimensional enzyme structure modeling and analysis. The secondary structure is predominantly alpha-helical. The N-terminus consists of 24 residues, primarily in the loop region, whereas the C-terminus had only one residue in the loop region. The D-2-specific dehalogenase (DehD) is predominantly made of alpha-helices and coil-coils with highly curved bends and is without strands, secondary structural elements, overview
Application: D-specific dehalogenase DehD from Rhizobium sp. strain RC1 can be exploited as a potential target enzyme for industrial, pharmaceutical and other biotechnological applications

Feng, Y.; Wang, Y.; Chu, H.; Fan, Y.; Cao, X.; Liu, Y.; Li, G.; Xue, S. Stereoselective catalysis controlled by a native leucine or variant isoleucine wing-gatekeeper in 2-haloacid dehalogenase (2019), FEBS Lett., 593, 308-318 .
Organisms: Pseudomonas putida
Substrates and products: D-2-bromopropionate + H2O -> L-2-hydroxypropionate + bromide (mutant enzyme L288I exhibits catalytic activity, no activity with wild-type enzyme); D-2-chloropropionate + H2O -> L-2-hydroxypropionate + chloride (mutant enzyme L288I exhibits catalytic activity, no activity with wild-type enzyme); L-2-bromopropionate + H2O -> ? (mutant enzyme L288I exhibits catalytic activity, no activity with wild-type enzyme); L-2-chloropropionate + H2O -> ? (mutant enzyme L288I exhibits catalytic activity, no activity with wild-type enzyme)
KM: 1.62 mM for L-2-chloropropionate (pH 10.0, 30°C, mutant enzyme L288A); 1.93 mM for L-2-chloropropionate (pH 10.0, 30°C, mutant enzyme L288V); 4.13 mM for L-2-bromopropionate (pH 10.0, 30°C, mutant enzyme L288A); 4.45 mM for D-2-bromopropionate (pH 10.0, 30°C, mutant enzyme L288I); 4.88 mM for L-2-bromopropionate (pH 10.0, 30°C, mutant enzyme L288V); 6.03 mM for L-2-bromopropionate (pH 10.0, 30°C, mutant enzyme L288I); 8.07 mM for D-2-chloropropionate (pH 10.0, 30°C, mutant enzyme L288I); 32.8 mM for L-2-chloropropionate (pH 10.0, 30°C, mutant enzyme L288I)
kcat: 0.052 s-1 for L-2-chloropropionate (pH 10.0, 30°C, mutant enzyme L288A); 0.19 s-1 for L-2-chloropropionate (pH 10.0, 30°C, mutant enzyme L288V); 4.05 s-1 for D-2-chloropropionate (pH 10.0, 30°C, mutant enzyme L288I); 6.83 s-1 for L-2-bromopropionate (pH 10.0, 30°C, mutant enzyme L288A); 12.25 s-1 for D-2-bromopropionate (pH 10.0, 30°C, mutant enzyme L288I); 14.83 s-1 for L-2-chloropropionate (pH 10.0, 30°C, mutant enzyme L288I); 34.17 s-1 for L-2-bromopropionate (pH 10.0, 30°C, mutant enzyme L288I); 253 s-1 for L-2-bromopropionate (pH 10.0, 30°C, mutant enzyme L288V)
kcat/KM: 0.03 mM-1 s-1 for L-2-chloropropionate (pH 10.0, 30°C, mutant enzyme L288A); 0.1 mM-1 s-1 for L-2-chloropropionate (pH 10.0, 30°C, mutant enzyme L288V); 0.12 mM-1 s-1 for D-2-chloropropionate (pH 10.0, 30°C, mutant enzyme L288I); 0.123 mM-1 s-1 for L-2-chloropropionate (pH 10.0, 30°C, mutant enzyme L288I); 1.65 mM-1 s-1 for L-2-bromopropionate (pH 10.0, 30°C, mutant enzyme L288A); 1.84 mM-1 s-1 for L-2-chloropropionate (pH 10.0, 30°C, mutant enzyme L288I); 5.18 mM-1 s-1 for L-2-bromopropionate (pH 10.0, 30°C, mutant enzyme L288V); 5.6 mM-1 s-1 for L-2-bromopropionate (pH 10.0, 30°C, mutant enzyme L288I)
Variants: D205N (catalytically inactive variant); L288A (the mutant enzyme is active toward L-enantiomers. The catalytic efficiency is less than 30% of mutant enzyme L288I); L288I (the mutation enlarges the size of the channel and allows the enzyme to accommodate L-enantiomers (L-2-bromopropionate). The wing flip of I288 induces hydrophobic interactions with the L-enantiomer and directly affects the catalytic efficiency); L288V (kcat/Km of the L288V mutant displays over 80% of that of the L288I mutant); M284F (mutant enzyme shows no enantioselective changes in contrast to the wild-type enzyme); N203A (mutant enzyme shows no enantioselective changes in contrast to the wild-type enzyme)
Crystal structure: crystals are obtained by the hanging-drop vapor-diffusion method. Crystals of the D205N mutant with D-2-chloropropionate are prepared by co-crystallization using the sitting drop method
Cloning: expression in Escherichia coli BL21 cells

Wang, Y.; Feng, Y.; Cao, X.; Liu, Y.; Xue, S. Insights into the molecular mechanism of dehalogenation catalyzed by D-2-haloacid dehalogenase from crystal structures (2018), Sci. Rep., 8, 1454 .
Organisms: Pseudomonas putida, Pseudomonas putida AJ1/23
Substrates and products: D-2-chloropropionate + H2O -> L-2-hydroxypropionate + chloride [Pseudomonas putida, Pseudomonas putida AJ1/23]
KM: 0.94 mM for D-2-chloropropionate (wild-type enzyme, pH 10.0, 30°C) [Pseudomonas putida]; 2.9 mM for D-2-chloropropionate (mutant enzyme V51F, pH 10.0, 30°C) [Pseudomonas putida]; 4.13 mM for D-2-chloropropionate (mutant enzyme D205E, pH 10.0, 30°C) [Pseudomonas putida]; 12 mM for D-2-chloropropionate (mutant enzyme N203A, pH 10.0, 30°C) [Pseudomonas putida]
kcat: 0.59 s-1 for D-2-chloropropionate (mutant enzyme N203A, pH 10.0, 30°C) [Pseudomonas putida]; 12.6 s-1 for D-2-chloropropionate (mutant enzyme V51F, pH 10.0, 30°C) [Pseudomonas putida]; 16.35 s-1 for D-2-chloropropionate (wild-type enzyme, pH 10.0, 30°C) [Pseudomonas putida]; 55 s-1 for D-2-chloropropionate (mutant enzyme D205E, pH 10.0, 30°C) [Pseudomonas putida]
Variants: D205E (activity with D-2-chloropropionate is 10.1% compared to activity of the wild-type enzyme. The kcat value of wild-type enzyme is 13fold higher compared to mutant enzyme) [Pseudomonas putida]; D205N (no activity with D-2-chloropropionate) [Pseudomonas putida]; F281A (activity with D-2-chloropropionate is 54.7% compared to activity of the wild-type enzyme) [Pseudomonas putida]; G50A (activity with D-2-chloropropionate is 5.1% compared to activity of the wild-type enzyme) [Pseudomonas putida]; I52G (activity with D-2-chloropropionate is 1.5% compared to activity of the wild-type enzyme) [Pseudomonas putida]; L285I (activity with D-2-chloropropionate is 24.4% compared to activity of the wild-type enzyme) [Pseudomonas putida]; L288I (activity with D-2-chloropropionate is 37.2% compared to activity of the wild-type enzyme) [Pseudomonas putida]; M284C (activity with D-2-chloropropionate is 7.0% compared to activity of the wild-type enzyme) [Pseudomonas putida]; N131D (activity with D-2-chloropropionate is 4.4% compared to activity of the wild-type enzyme) [Pseudomonas putida]; N203A (activity with D-2-chloropropionate is 1.2% compared to activity of the wild-type enzyme. The kcat value of wild-type enzyme is 355fold higher compared to mutant enzyme) [Pseudomonas putida]; N203S (activity with D-2-chloropropionate is 0.4% compared to activity of the wild-type enzyme) [Pseudomonas putida]; S204A (activity with D-2-chloropropionate is 4.9% compared to activity of the wild-type enzyme) [Pseudomonas putida]; S204T (activity with D-2-chloropropionate is 41.8% compared to activity of the wild-type enzyme) [Pseudomonas putida]; V51F (activity with D-2-chloropropionate is 36.6% compared to activity of the wild-type enzyme. The kcat value of wild-type enzyme is 4fold higher compared to mutant enzyme) [Pseudomonas putida]; W48A (activity with D-2-chloropropionate is 0.2% compared to activity of the wild-type enzyme) [Pseudomonas putida]; Y134F (activity with D-2-chloropropionate is 0.1% compared to activity of the wild-type enzyme) [Pseudomonas putida]
Subunits: homotetramer [Pseudomonas putida]
Crystal structure: crystals are obtained by hanging-drop vapour diffusion method. The enzyme is crystallized in the presence of the substrate D-2-chloropropionate at pH 5.5-6.4 and 4°C. 2.64 A resolution [Pseudomonas putida]

Enzyme: EC 3.8.1.9: (R)-2-haloacid dehalogenase.
Class: Hydrolases > Acting on halide bonds > In carbon-halide compounds
Synonyms: 2-haloalkanoic acid dehalogenase, 2-haloalkanoid acid halidohydrolase, D-2-haloacid dehalogenase, D-2-MCPA dehalogenase, D-DEX, D-specific dehalogenase, D-specific mono chloro propionoic acid dehalogenase, DEH138, DehD, DehIII, R-2-haloacid dehalogenase
KEGG pathways: Chloroalkane and chloroalkene degradation; Chlorocyclohexane and chlorobenzene degradation; Microbial metabolism in diverse environments
MetaCyc pathways: 1,2-dichloroethane degradation; butachlor degradation
Higgins 2005, Protein: dehI (Q8KLS9)
Higgins 2005, Names used: D-2-haloacid dehalogenase; D-2-MCPA dehalogenase; D-DEX; D-specific mono chloro propionoic acid dehalogenase; DehIII
Huang 2011, Protein: from the intertidal coast of the Chinese Yellow Sea near Dalian City
Huang 2011, Names used: DEH138; R-2-haloacid dehalogenase
Sudi 2014, Protein: dehI (Q8KLS9)
Sudi 2014, Names used: D-2-haloacid dehalogenase; D-specific dehalogenase; DehD
Sudi 2012, Protein: dehI (Q8KLS9)
Sudi 2012, Names used: D-specific dehalogenase; DehD
Feng 2019, Protein: hadD (Q52086)
Feng 2019, Names used: HadD AJ1
Wang 2018, Protein: hadD (Q52086) [Pseudomonas putida, Pseudomonas putida AJ1/23]
Wang 2018, Names used: D-2-haloacid dehalogenase [Pseudomonas putida]; D-DEX [Pseudomonas putida]; HadD AJ1 [Pseudomonas putida]